gch2 (ZFIN:ZDB-GENE-001205-3)
Organism: Danio rerio
Type: Gene Ontology causal activity model

Annotated activities:
- gch2 acts causally upstream of or within xanthophore differentiation [PMID 30896066]